Pathway figure: De Novo Transcriptome Assembly and Comparative Analysis Elucidate Complicated Mechanism Regulating Astragalus chrysochlorus Response to Selenium Stimuli
Paper: De Novo Transcriptome Assembly and Comparative Analysis Elucidate Complicated Mechanism Regulating Astragalus chrysochlorus Response to Selenium Stimuli. Özgür Çakır, et al. PLoS One. 2015;10(10):e0135677. PMC4592229, F10
Text mining of the figure suggests these Homo sapiens genes: ODAM

Caption: Red boxes and green boxes represent up-regulated and down-regulated genes, respectively.
